Organism: Homo sapiens
Source: DisGeNet, disease

Members (4):
1. ACSL4, C9, COL2A1, XRCC1

Category: Erythema